Thiamine diphosphate biosynthesis in Shewanella amazonensis (strain ATCC BAA-1098 / SB2B)

Class: Cofactor biosynthesis

Member: Phosphomethylpyrimidine synthase, gene thiC (Sama_1860), UniProt A1S6Q9, EC 4.1.99.17
  5-amino-1-(5-phospho-beta-D-ribosyl)imidazole + S-adenosyl-L-methionine = 4-amino-2-methyl-5-(phosphooxymethyl)pyrimidine + CO + 5'-deoxyadenosine + formate + L-methionine + 3 H(+) [RHEA:24840]
  Cofactors: [4Fe-4S] cluster
  Evidence for the pathway: by sequence model
Member: Thiazole synthase, gene thiG (Sama_1856), UniProt A1S6Q5, EC 2.8.1.10
  [ThiS sulfur-carrier protein]-C-terminal-Gly-aminoethanethioate + 2-iminoacetate + 1-deoxy-D-xylulose 5-phosphate = [ThiS sulfur-carrier protein]-C-terminal Gly-Gly + 2-[(2R,5Z)-2-carboxy-4-methylthiazol-5(2H)-ylidene]ethyl phosphate + 2 H2O + H(+) [RHEA:26297]
  Location: Cytoplasm
  Function: Catalyzes the rearrangement of 1-deoxy-D-xylulose 5-phosphate (DXP) to produce the thiazole phosphate moiety of thiamine. Sulfur is provided by the thiocarboxylate moiety of the carrier protein ThiS. In vitro, sulfur can be provided by H(2)S.
  Evidence for the pathway: by sequence model
Member: tRNA sulfurtransferase, gene thiI (Sama_2431), UniProt A1S8C9, EC 2.8.1.4
  [ThiI sulfur-carrier protein]-S-sulfanyl-L-cysteine + a uridine in tRNA + 2 reduced [2Fe-2S]-[ferredoxin] + ATP + H(+) = [ThiI sulfur-carrier protein]-L-cysteine + a 4-thiouridine in tRNA + 2 oxidized [2Fe-2S]-[ferredoxin] + AMP + diphosphate [RHEA:24176]
  [ThiS sulfur-carrier protein]-C-terminal Gly-Gly-AMP + S-sulfanyl-L-cysteinyl-[cysteine desulfurase] + AH2 = [ThiS sulfur-carrier protein]-C-terminal-Gly-aminoethanethioate + L-cysteinyl-[cysteine desulfurase] + A + AMP + 2 H(+) [RHEA:43340]
  Location: Cytoplasm
  Function: Catalyzes the ATP-dependent transfer of a sulfur to tRNA to produce 4-thiouridine in position 8 of tRNAs, which functions as a near-UV photosensor. Also catalyzes the transfer of sulfur to the sulfur carrier protein ThiS, forming ThiS-thiocarboxylate. This is a step in the synthesis of thiazole, in the thiamine biosynthesis pathway. The sulfur is donated as persulfide by IscS.
  Evidence for the pathway: by sequence model
